Reaction: 2-methylpropenoyl-CoA + H2O = 3-hydroxy-2-methylpropanoyl-CoA
Mass and charge balanced.
Compounds:
- 2-methylpropenoyl-CoA (MNXM1104781; chebi:62500), C25H36N7O17P3S, charge -4, SMILES C=C(C)C(=O)SCCNC(=O)CCNC(=O)[C@H](O)C(C)(C)COP(=O)([O-])OP(=O)([O-])OC[C@H]1O[C@@H](N2C=NC3=C2N=CN=C3N)[C@H](O)[C@@H]1OP(=O)([O-])[O-]
- H2O (WATER; mnx:WATER), H2O, charge 0, SMILES [H]O[H]
- 3-hydroxy-2-methylpropanoyl-CoA (MNXM1364135; chebi:57340), C25H38N7O18P3S, charge -4, SMILES CC(CO)C(=O)SCCNC(=O)CCNC(=O)[C@H](O)C(C)(C)COP(=O)([O-])OP(=O)([O-])OC[C@H]1O[C@@H](N2C=NC3=C2N=CN=C3N)[C@H](O)[C@@H]1OP(=O)([O-])[O-]

The same reaction in each source database:
- BiGG: 3-Hydroxyisobutyryl Coenzyme A = H2O H2O + 2-Methylprop-2-enoyl-CoA
- ModelSEED: H2O + Methacrylyl-CoA = 3-Hydroxyisobutyryl-CoA
- VMH: Water + 2-Methylprop-2-enoyl-CoA => 3-hydroxy-2-methylpropanoyl-CoA(4-)

Names: (S)-3-Hydroxyisobutyryl Coenzyme A Hydro-Lyase Valine, Leucine And Isoleucine Degradation; Enoyl-CoA hydratase; METHYLACYLYLCOA-HYDROXY-RXN; enoyl-coa hydratase, 3-Hydroxyisobutyryl-CoA forming; rxn454_c; reac_495; rxn454_x; R_ECH_LPAREN_3hibutcoa_RPAREN_; enoyl-CoA hydratase
EC numbers: 4.2.1.17 (enoyl-CoA hydratase)
Source identifiers: BiGG r0669, ModelSEED rxn11152, ModelSEED rxn30732, ModelSEED rxn32157, ModelSEED rxn35540, VMH r0669
MetaNetX MNXR198541
